MNXR102978: Phospholipase A1 (phosphatidylethanolamine, n-C16:1) (periplasm)

Reaction: (9Z)-hexadecenoate + 2-Acyl-sn-glycero-3-phosphoethanolamine (n-C16:1) = Phosphatidylethanolamine (dihexadec-9enoyl, n-C16:1) + H2O
Not balanced or not checked.
Compounds:
- (9Z)-hexadecenoate (MNXM1107900; chebi:32372), C16H29O2, charge -1, SMILES CCCCCC/C=C\CCCCCCCC(=O)[O-]
- 2-Acyl-sn-glycero-3-phosphoethanolamine (n-C16:1) (MNXM3448; biggM:2agpe161)
- Phosphatidylethanolamine (dihexadec-9enoyl, n-C16:1) (MNXM739592; biggM:pe161), C37H70NO8P, charge 0, SMILES CCCCCCC=CCCCCCCCC(=O)OCC(COP(=O)([O-])OCC[NH3+])OC(=O)CCCCCCCC=CCCCCCC
- H2O (WATER; mnx:WATER), H2O, charge 0, SMILES [H]O[H]

The same reaction in each source database:
- BiGG PLIPA1E161pp (Phospholipase A1 (phosphatidylethanolamine, n-C16:1) (periplasm)): 2-Acyl-sn-glycero-3-phosphoethanolamine (n-C16:1) + H+ + Hexadecenoate (n-C16:1) = H2O H2O + Phosphatidylethanolamine (dihexadec-9enoyl, n-C16:1)
